Reaction: NADH + (24S)-7alpha,24-dihydroxycholest-4-en-3-one + H(+) = (24S)-7alpha-dihydroxycholesterol + NAD(+)
Mass and charge balanced.
Compounds:
- NADH (MNXM10; chebi:57945), C21H27N7O14P2, charge -2, SMILES NC(=O)C1=CN([C@@H]2O[C@H](COP(=O)([O-])OP(=O)([O-])OC[C@H]3O[C@@H](N4C=NC5=C4N=CN=C5N)[C@H](O)[C@@H]3O)[C@@H](O)[C@H]2O)C=CC1
- (24S)-7alpha,24-dihydroxycholest-4-en-3-one (MNXM1363731; chebi:63838), C27H44O3, charge 0, SMILES CC(C)[C@@H](O)CC[C@@H](C)[C@H]1CC[C@H]2[C@@H]3[C@H](O)CC4=CC(=O)CC[C@]4(C)[C@H]3CC[C@]12C
- H(+) (MNXM1; mnx:PROTON), H, charge 1, SMILES [H+]
- (24S)-7alpha-dihydroxycholesterol (MNXM1104855; chebi:37640), C27H46O3, charge 0, SMILES CC(C)[C@@H](O)CC[C@@H](C)[C@H]1CC[C@H]2[C@@H]3[C@H](O)C=C4C[C@@H](O)CC[C@]4(C)[C@H]3CC[C@]12C
- NAD(+) (MNXM8; chebi:57540), C21H26N7O14P2, charge -1, SMILES NC(=O)C1=CC=C[N+]([C@@H]2O[C@H](COP(=O)([O-])OP(=O)([O-])OC[C@H]3O[C@@H](N4C=NC5=C4N=CN=C5N)[C@H](O)[C@@H]3O)[C@@H](O)[C@H]2O)=C1

The same reaction in each source database:
- KEGG: (24S)-Cholest-5-ene-3beta,7alpha,24-triol + NAD+ <=> 7alpha,24-Dihydroxy-4-cholesten-3-one + NADH + H+
- Rhea: (24S)-7alpha-dihydroxycholesterol + NAD(+) = (24S)-7alpha,24-dihydroxycholest-4-en-3-one + NADH + H(+)

Names: (24S)-cholest-5-ene-3beta,7alpha,24-triol:NAD+ 3-oxidoreductase; cholest-5-ene-3beta,7alpha-diol 3beta-dehydrogenase
EC numbers: 1.1.1.181 (cholest-5-ene-3beta,7alpha-diol 3beta-dehydrogenase)
Source identifiers: KEGG R08721, Rhea 47200
MetaNetX MNXR198534
